Cross Tissue Trait-Pathway Network Reveals the Importance of Oxidative Stress and Inflammation Pathways in Obesity-Induced Diabetes in Mouse
Cross Tissue Trait-Pathway Network Reveals the Importance of Oxidative Stress and Inflammation Pathways in Obesity-Induced Diabetes in Mouse. Shouguo Gao, et al. PLoS One. 2012;7(9):e44544. PMC3444455, F2

The pathways are clustered based on tissue type and KEGG pathway category. The largest clusters are the metabolic pathways in adipose and liver.

Possible Homo sapiens genes, matched automatically to the figure's text: ADIPOQ, SERPINE1, TG
